MNXR193058: reaction in the MetaNetX namespace

Reaction: (2Z,4E)-4-hydroxy-6-methoxy-6-oxohexa-2,4-dienoate (MNXM1132315) = maleylacetate (MNXM1363849)
Not balanced or not checked.

The same reaction in each source database:
- MetaCyc RXN-21349: (2Z,4E)-4-hydroxy-6-methoxy-6-oxohexa-2,4-dienoate => 2-maleylacetate
